WWC1 (WW and C2 domain containing 1)
Homo sapiens, PhosphoSitePlus regulatory sites

Protein type: Adaptor/scaffold
UniProt: Q8IX03

Modified sites with a known effect (7):
- S539 phosphorylation: TSLSPRSsLSSPSPP | function: molecular association, regulation | process: cell cycle regulation | protein binding: Merlin (induced) | PMID 21878642; 22904328
- S542 phosphorylation: SPRSSLSsPSPPCSP | process: cell cycle regulation; cell growth, induced | PMID 22784093; 24269383
- S548 phosphorylation: SSPSPPCsPLMADPL | process: cell growth, induced | PMID 24269383
- T929 phosphorylation: STIIRSKtFSPGPQS | process: cell motility, induced; cell growth, induced | PMID 24269383
- S931 phosphorylation: IIRSKTFsPGPQSQY | process: cell cycle regulation | PMID 22784093
- S947 phosphorylation: CRLNRSDsDSSTLSK | process: cell motility, induced; cell growth, induced | PMID 24269383
- T1006 phosphorylation: RTWHSQLtQEISVLK | process: DNA repair, induced; cell growth, induced | note: required for optimal DNA double-strand break repair in cancer cells | PMID 26929199
